Proposed biosynthetic pathway leading to terpenoids in A
A First Insight into North American Plant Pathogenic Fungi Armillaria sinapina Transcriptome. Narimene Fradj, et al. Biology (Basel). 2020 Jul;9(7):153. PMC7407180, F5

Proposed biosynthetic pathway leading to terpenoids in A. sinapina. Enzymes, for which corresponding gene transcripts were identified in this study, are shown in bold black, whereas the ones not found in our transcriptome are shown in bold grey. A broken arrow represents more than one biochemical reaction. Abbreviations: HMG-CoA—3-hydroxy-3-methylglutaryl-CoA; MVA—mevalonic acid; MVAP—MVA phosphate; MVAPP—MVA diphosphate; IPP—isopentenyl diphosphate; DMAPP—dimethylallyl diphosphate; GPP—geranyl diphosphate; FPP—farnesyl diphosphate; THIK—3-ketoacyl-CoA thiolase; HMGL—HMG lyase; HMGR—HMG-CoA reductase; MVK—MVA kinase; PMK—MVAP kinase; PMD—MVAPP decarboxylase; IPI—IPP isomerase; GPS—GPP synthase; FPS—FPP synthase; MUS—muurolene synthase; TRI4—trichodiene oxygenase; PRS—protoilludene synthase; SQS—squalene synthase; SQE—squalene epoxidase; AS—amyrin synthase; AO—amyrin oxidase; LAS—lanosterol synthase; LUS—lupeol synthase.

Text mining of the figure suggests these Homo sapiens genes: MVK, KLHL27, WNK3
